RPN9 (SGD:S000002835)
GO-CAM causal activity model. Organism: Saccharomyces cerevisiae S288C.

Annotated activities:
- RPN9 acts in ubiquitin-dependent protein catabolic process [PMID 10490597]
- RPN9 acts in proteasome assembly [PMID 10490597]
- RPN9 has structural molecule activity [PMID 10490597]
Other statements:
- RPN9 (located in cytosol) [PMID 22932476]
- RPN9 (located in nucleus) [PMID 22932476]
- RPN9 (located in proteasome storage granule) [PMID 18504300]
- RPN9 (part of proteasome regulatory particle, lid subcomplex) [PMID 11742986]